MNXR134532: ADPglucose:sn-glycerol-3-phosphate 2-beta-D-glucosyltransferase

Reaction: Cis-3-chloroacrylic-acid (MNXM46935) = trans-3-Chloroallyl aldehyde (MNXM5312) + H2O (WATER)
Not balanced or not checked.
Compounds:
- Cis-3-chloroacrylic-acid (MNXM46935; chebi:194631), C3H3ClO2, charge 0, SMILES O=C(O)/C=C\Cl
- trans-3-Chloroallyl aldehyde (MNXM5312; chebi:190243), C3H3ClO, charge 0, SMILES O=C/C=C/Cl
- H2O (WATER; mnx:WATER), H2O, charge 0, SMILES [H]O[H]
EC numbers: 1.2.1.3 (aldehyde dehydrogenase (NAD(+)))

The same reaction in each source database:
- ModelSEED rxn03553 (ADPglucose:sn-glycerol-3-phosphate 2-beta-D-glucosyltransferase): H2O + 3-Chloroallyl aldehyde = 3 H+ + cis-3-Chloroacrylic acid
